NTM: pathway-derived functional interactions
Reactome functional interaction network. Organism: Homo sapiens.

- NTM is acted on by [catalysis] GPLD1.